# CHEK2 (checkpoint kinase 2)

Organism: Homo sapiens
Source: CollecTRI2
Regulator class: candidate transcription cofactor
Content: signed links from curated resources and from text mining of abstracts (ExTRI2); counts in brackets are statements of an increase or a decrease

Activated targets (45):
- ADH5 (alcohol dehydrogenase 5 (class III), chi polypeptide): ExTRI2; PMID 33245190
- AKT1S1 (AKT1 substrate 1): ExTRI2; PMID 29486482
- APAF1 (apoptotic peptidase activating factor 1): ExTRI2 (2 up, 0 down); PMID 18524851
- ASPRV1 (aspartic peptidase retroviral like 1): ExTRI2; PMID 29352261
- ATM (ATM serine/threonine kinase): ExTRI2; PMID 14757171
- BAX (BCL2 associated X, apoptosis regulator): ExTRI2 (4 up, 3 down); PMID 23089312, 16899408, 21572256, 20128802, 26084932, 29761796
- BBC3 (BCL2 binding component 3): ExTRI2 (4 up, 0 down); PMID 16899408, 21389785, 25619829, 16901786, 29761796
- BRCA1 (BRCA1 DNA repair associated): ExTRI2 (2 up, 1 down); PMID 16150728, 18796370, 11461078, 20364141, 26300001, 18804494, 17616632, 17007555 and 7 more
- CASP3 (caspase 3): ExTRI2 (2 up, 0 down); PMID 29292572, 27838786
- CDC25C (cell division cycle 25C): ExTRI2 (5 up, 4 down); PMID 16150728, 18796370, 12654916, 17616632, 15618221, 20700484, 15361853, 21924579 and 14 more
- CDH1 (cadherin 1): ExTRI2; PMID 29067458
- CDKN1A (cyclin dependent kinase inhibitor 1A): ExTRI2 (20 up, 2 down); PMID 16317088, 15192702, 19009557, 27716909, 21389785, 21572256, 10710310, 30665195 and 16 more
- E2F1 (E2F transcription factor 1): ExTRI2 (9 up, 1 down); PMID 23089312, 18796370, 12717439, 30304835, 17616632, 31821699, 21088254, 15601819 and 1 more
- FAS (Fas cell surface death receptor): ExTRI2; PMID 36185307
- FN1 (fibronectin 1): ExTRI2; PMID 34755667
- GADD45A (growth arrest and DNA damage inducible alpha): ExTRI2; PMID 23939379
- GATA4 (GATA binding protein 4): ExTRI2; PMID 29565449
- GJA1 (gap junction protein alpha 1): ExTRI2; PMID 37788332
- GREM1 (gremlin 1, DAN family BMP antagonist): ExTRI2; PMID 19151762
- H2AX (H2A.X variant histone): ExTRI2; PMID 22586065
- HLA-DRB4 (major histocompatibility complex, class II, DR beta 4): ExTRI2; PMID 36185307
- INCENP (inner centromere protein): ExTRI2; PMID 33355621
- IRF1 (interferon regulatory factor 1): ExTRI2; PMID 25319519
- ITGAV (integrin subunit alpha V): ExTRI2; PMID 22094875
- KLRC1 (killer cell lectin like receptor C1): ExTRI2; PMID 24190430
- LY6D (lymphocyte antigen 6 family member D): ExTRI2; PMID 23075424
- MDM2 (MDM2 proto-oncogene): ExTRI2; PMID 17616632, 24595525
- MED1 (mediator complex subunit 1): ExTRI2; PMID 28430840
- MMP9 (matrix metallopeptidase 9): ExTRI2; PMID 31020875
- MYC (MYC proto-oncogene, bHLH transcription factor): ExTRI2; PMID 22030621, 19812253
- PARP1 (poly(ADP-ribose) polymerase 1): ExTRI2; PMID 30254210
- PGP (phosphoglycolate phosphatase): ExTRI2 (2 up, 2 down); PMID 25478729, 29291545, 23470866
- PLK3 (polo like kinase 3): ExTRI2 (3 up, 0 down); PMID 12548019
- PMAIP1 (phorbol-12-myristate-13-acetate-induced protein 1): ExTRI2 (3 up, 0 down); PMID 16899408, 12356735, 29761796
- PML (PML nuclear body scaffold): ExTRI2 (2 up, 0 down); PMID 17616632, 21088254
- PRKCZ (protein kinase C zeta): ExTRI2; PMID 35017658
- RRM2B (ribonucleotide reductase regulatory TP53 inducible subunit M2B): ExTRI2; PMID 23939379, 26921499
- SDHB (succinate dehydrogenase complex iron sulfur subunit B): ExTRI2; PMID 33762357
- TNFRSF10B (TNF receptor superfamily member 10b): ExTRI2; PMID 36185307
- TP53 (tumor protein p53): ExTRI2 (44 up, 1 down); PMID 16150728, 18796370, 12857758, 37862420, 12654916, 16835227, 32560563, 24482479 and 50 more
- TP63 (tumor protein p63): ExTRI2 (3 up, 0 down); PMID 24482479, 29483652, 32273296
- TP73 (tumor protein p73): ExTRI2 (4 up, 0 down); PMID 15601819, 18524851, 16899408
- TTC5 (tetratricopeptide repeat domain 5): ExTRI2; PMID 18833288, 22362889
- TTK (TTK protein kinase): ExTRI2; PMID 19151762, 15618221
- XIAP (X-linked inhibitor of apoptosis): ExTRI2; PMID 27494891

Repressed targets (36):
- AKT1 (AKT serine/threonine kinase 1): ExTRI2; PMID 24402132
- AR (androgen receptor): ExTRI2 (0 up, 4 down); PMID 32579110, 26573794
- AURKA (aurora kinase A): ExTRI2; PMID 26831064
- BCL2 (BCL2 apoptosis regulator): ExTRI2; PMID 27494891
- BCL2L1 (BCL2 like 1): ExTRI2; PMID 20980256, 27494891
- BRCA2 (BRCA2 DNA repair associated): ExTRI2; PMID 36650183, 18797466, 24627786
- CABIN1 (calcineurin binding protein 1): ExTRI2; PMID 28750002, 23303793
- CCNB1 (cyclin B1): ExTRI2 (0 up, 2 down); PMID 30487595, 30223653, 15048074
- CCND1 (cyclin D1): ExTRI2; PMID 31821699, 24658335
- CD274 (CD274 molecule): ExTRI2; PMID 36949040
- CDC25A (cell division cycle 25A): ExTRI2 (3 up, 10 down); PMID 16150728, 18796370, 12801928, 32041019, 20700484, 15361853, 17616632, 12447371 and 15 more
- CDC6 (cell division cycle 6): ExTRI2 (0 up, 3 down); PMID 15213307, 16535772, 16518418
- CDK1 (cyclin dependent kinase 1): ExTRI2 (0 up, 6 down); PMID 15048074, 30223653, 11313928, 20371347, 32802407, 15282313
- CDK2 (cyclin dependent kinase 2): ExTRI2 (0 up, 2 down); PMID 31821699, 20518019
- CDK4 (cyclin dependent kinase 4): ExTRI2; PMID 28801307
- CHEK1 (checkpoint kinase 1): ExTRI2 (2 up, 2 down); PMID 17236549, 25483076, 17298739, 26714930
- CXCL12 (C-X-C motif chemokine ligand 12): ExTRI2 (0 up, 2 down); PMID 27484185
- CYP3A4 (cytochrome P450 family 3 subfamily A member 4): ExTRI2; PMID 31670839
- DBF4 (DBF4-CDC7 kinase regulatory subunit): ExTRI2; PMID 26733669
- EZH2 (enhancer of zeste 2 polycomb repressive complex 2 subunit): ExTRI2; PMID 35160302
- FHIT (fragile histidine triad diadenosine triphosphatase): ExTRI2 (0 up, 2 down); PMID 23000346
- IL6 (interleukin 6): ExTRI2 (0 up, 2 down); PMID 27484185
- INS (insulin): ExTRI2 (0 up, 2 down); PMID 37945898
- LINC-PINT (long independently transcribed non-coding RNA, p53 induced transcript): ExTRI2; PMID 33963177
- MCM2 (minichromosome maintenance complex component 2): ExTRI2; PMID 16518418
- MDM4 (MDM4 regulator of p53): ExTRI2 (1 up, 1 down); PMID 31821699, 16511560, 16163388
- PPM1D (protein phosphatase, Mg2+/Mn2+ dependent 1D): ExTRI2 (1 up, 1 down); PMID 20226795, 23690919
- PRKDC (protein kinase, DNA-activated, catalytic subunit): ExTRI2; PMID 32579110
- RAD51 (RAD51 recombinase): ExTRI2 (1 up, 2 down); PMID 23087057, 34293843, 24480460, 31857852
- RAD54L (RAD54 like): ExTRI2; PMID 32579110
- RNF7 (ring finger protein 7): ExTRI2; PMID 22159226
- SIRT1 (sirtuin 1): ExTRI2 (0 up, 2 down); PMID 17317627, 26158765, 17317621, 25361978
- TFF2 (trefoil factor 2): ExTRI2 (0 up, 2 down); PMID 11432841, 20566477
- TICRR (TOPBP1 interacting checkpoint and replication regulator): ExTRI2; PMID 26733669, 26912723, 20865002
- VIM (vimentin): ExTRI2 (1 up, 1 down); PMID 33500399, 29067458
- WEE1 (WEE1 G2 checkpoint kinase): ExTRI2; PMID 16314342

Targets with no sign in the literature, given a positive sign by the database's default rules (37):
- ALKBH5 (alkB homolog 5, RNA demethylase): ExTRI2; PMID 32429928
- BLM (BLM RecQ like helicase): ExTRI2; PMID 20719863
- CCAR2 (cell cycle and apoptosis regulator 2): ExTRI2; PMID 25361978
- CCNDBP1 (cyclin D1 binding protein 1): ExTRI2; PMID 35160302
- CCNG1 (cyclin G1): ExTRI2; PMID 17464182
- CDC25B (cell division cycle 25B): ExTRI2; PMID 30487595
- CDKN3 (cyclin dependent kinase inhibitor 3): ExTRI2; PMID 34903604
- CYP27B1 (cytochrome P450 family 27 subfamily B member 1): ExTRI2; PMID 25319519
- DENND2B (DENN domain containing 2B): ExTRI2; PMID 17464182
- DYNLL1 (dynein light chain LC8-type 1): ExTRI2; PMID 22167198
- ELAVL1 (ELAV like RNA binding protein 1): ExTRI2; PMID 26434584
- FANCG (FA complementation group G): ExTRI2; PMID 17464182
- FBXW7 (F-box and WD repeat domain containing 7): ExTRI2; PMID 34549727
- FUT4 (fucosyltransferase 4): ExTRI2; PMID 36164349
- GATA3 (GATA binding protein 3): ExTRI2; PMID 17464182
- HDAC5 (histone deacetylase 5): ExTRI2; PMID 17464182
- LATS2 (large tumor suppressor kinase 2): ExTRI2; PMID 21118956
- MAPT (microtubule associated protein tau): ExTRI2; PMID 23550703
- NF1 (neurofibromin 1): ExTRI2; PMID 29879026
- NF2 (NF2, moesin-ezrin-radixin like (MERLIN) tumor suppressor): ExTRI2; PMID 29879026
- OCLN (occludin): ExTRI2; PMID 21745814
- PIF1 (PIF1 5'-to-3' DNA helicase): ExTRI2; PMID 26411679
- PPARGC1A (PPARG coactivator 1 alpha): ExTRI2; PMID 17464182
- PPP1R12A (protein phosphatase 1 regulatory subunit 12A): ExTRI2; PMID 31416392
- PTPA (protein phosphatase 2 phosphatase activator): ExTRI2; PMID 17616632, 20160490
- RAD51D (RAD51 paralog D): ExTRI2; PMID 17464182
- REV3L (REV3 like, DNA directed polymerase zeta catalytic subunit): ExTRI2; PMID 18622427
- SESN2 (sestrin 2): ExTRI2; PMID 21389785
- SHKBP1 (SH3KBP1 binding protein 1): ExTRI2; PMID 20980256
- SIAH2 (siah E3 ubiquitin protein ligase 2): ExTRI2; PMID 26751770
- SLFN12 (schlafen family member 12): ExTRI2; PMID 35430566
- SOD1 (superoxide dismutase 1): ExTRI2; PMID 26318585
- TERF2 (telomeric repeat binding factor 2): ExTRI2; PMID 20200249
- TP53BP1 (tumor protein p53 binding protein 1): ExTRI2; PMID 12640136
- TRIM28 (tripartite motif containing 28): ExTRI2; PMID 22496453
- TRIM32 (tripartite motif containing 32): ExTRI2; PMID 37943659
- ULK1 (unc-51 like autophagy activating kinase 1): ExTRI2; PMID 35740063
